Pathway figure: Solute carrier (SLC) expression is associated with cell death
Paper: Emerging roles of the solute carrier family in pancreatic cancer. Zijian Wu, et al. Clin Transl Med. 2021 Mar;11(3):e356. PMC7989705, F3
Text mining of the figure suggests these Homo sapiens genes: SLC3A2, SLC7A11, SLC39A4, SLC31A1, SLC6A14, PAF1, PTGR2, GPX4

Caption: Solute carrier (SLC) expression is associated with cell death. (A) Inhibition of PTGR2 suppresses the expression of the SLC7A11/SLC3A2 complex (system Xc−), resulting in the activation of ROS‐dependent apoptosis. The suppression of SLC7A11 (xCT) also induces ferroptosis via lipid ROS production. (B) Cyt‐C, which is released as a result of mitochondrial damage caused by Bax and Bak, binds to Apaf1 to activate the caspase‐9/caspase‐3/caspase‐7/PARP pathway and induce cell apoptosis. Overexpression of SLC39A4 increases zinc levels and represses the expression of Bax and Bak, subsequently conferring cell apoptosis resistance. Conversely, the use of TPEN to reduce zinc levels induces apoptosis by inhibiting the antiapoptotic genes Bcl‐2, Bcl‐W, and Bcl‐XL. Paradoxically, the use of pyrrolidine dithiocarbamate (PDTC) to increase zinc levels also induces apoptosis through ROS‐induced mitochondrial damage mediated apoptosis‐inducing factor (AIF), resulting in cell apoptosis instead of caspase pathway activation. (C) The inhibition of SLC31A1 to block copper absorption leads to the suppression of pancreatic cancer progression by increasing ROS‐induced autophagy, which also promotes the resistance to cell apoptosis. (E) Blockade of SLC6A14 induces tumor cell autophagy
